One subsystem of OptFlux repository model Arabidopsis_core_model, a genome-scale metabolic model of Arabidopsis thaliana: 7 reactions and 11 genes.

1. Asp-SeA dehydrogenase, EC 1.2.1.11
   H+, proton + NADPH + Aspartyl-4-phosphate -> NADP+ + Orthophosphate + Aspartate 4-semialdehyde  (chloroplast)
   Genes: 2*(AT1G14810)

2. DHD synthase, EC 4.2.1.52
   Pyruvate + Aspartate 4-semialdehyde -> 2 H2O, water + H+, proton + 2,3-Dihydrodipicolinate  (chloroplast)
   Genes: DHDPS2 [AT2G45440] or DHDPS1 [AT3G60880]

3. DHD reductase, EC 1.3.1.26, 1.17.1.8
   H+, proton + NADH + 2,3-Dihydrodipicolinate -> NAD+ + 2,3,4,5-Tetrahydrodipicolinate  (chloroplast)
   Genes: CRR1 [AT5G52100] or AT3G59890 or AT2G44040

4. DAP aminotransferase, EC 2.6.1.83
   H2O, water + H+, proton + Glutamate + 2,3,4,5-Tetrahydrodipicolinate -> alpha-Ketoglutarate, 2-Oxoglutarate + Diaminopimelate  (chloroplast)
   Genes: 2*(AGD2 [AT4G33680])

5. DAP epimerase, EC 5.1.1.7
   Diaminopimelate -> meso-Diaminopimelate  (chloroplast)
   Genes: AT3G53580

6. DAP decarboxylase, EC 4.1.1.20
   H+, proton + meso-Diaminopimelate -> CO2, carbon dioxide + Lysine  (chloroplast)
   Genes: AT3G14390 or AT5G11880

7. DHD reductase, EC 1.3.1.26, 1.17.1.8
   H+, proton + NADPH + 2,3-Dihydrodipicolinate -> NADP+ + 2,3,4,5-Tetrahydrodipicolinate  (chloroplast)
   Genes: CRR1 [AT5G52100] or AT3G59890 or AT2G44040

Genes: 2*, AT1G14810, DHDPS2, DHDPS1, CRR1, AT3G59890, AT2G44040, AGD2, AT3G53580, AT3G14390, AT5G11880

Subsystem: lysine synthesis